Reaction: (Z)-phenylmethanethial S-oxide = phenylmethanesulfenate
Not balanced or not checked.
Compounds:
- (Z)-phenylmethanethial S-oxide (MNXM1108009; metacycM:CPD-12490), C7H6OS, charge 0, SMILES [O-]/[S+]=C\C1=CC=CC=C1
- phenylmethanesulfenate (MNXM7644; metacycM:CPD-12491), C7H8OS, charge 0, SMILES OSCC1=CC=CC=C1

The same reaction in each source database:
- ModelSEED: PMSA = H+ + (Z) phenylmethanethial S-oxide

Names: RXN-11526.c

Source identifiers: ModelSEED rxn21913
MetaNetX MNXR176070
